tyrosine transaminase
Rhea reaction RHEA:25152

Enzyme classification: EC 2.6.1.5, tyrosine transaminase; EC 2.6.1.57, aromatic-amino-acid transaminase
Equation: L-phenylalanine + 2-oxoglutarate = 3-phenylpyruvate + L-glutamate
Participants:
- L-phenylalanine [L-phenylalanine zwitterion]: CHEBI:58095; formula C9H11NO2, charge 0; SMILES [NH3+][C@@H](Cc1ccccc1)C(=O)[O-]
- 2-oxoglutarate [2-oxoglutarate(2−)]: CHEBI:16810; formula C5H4O5, charge -2; SMILES O=C([O-])CCC(=O)C(=O)[O-]
- 3-phenylpyruvate [keto-phenylpyruvate]: CHEBI:18005; formula C9H7O3, charge -1; SMILES O=C([O-])C(=O)Cc1ccccc1
- L-glutamate [L-glutamate(1−)]: CHEBI:29985; formula C5H8NO4, charge -1; SMILES [NH3+][C@@H](CCC(=O)[O-])C(=O)[O-]
Reaction SMILES (left to right): [NH3+][C@@H](CC1=CC=CC=C1)C(=O)[O-].O=C([O-])CCC(=O)C(=O)[O-]>>O=C([O-])C(=O)CC1=CC=CC=C1.[NH3+][C@@H](CCC(=O)[O-])C(=O)[O-]
Status: approved, chemically balanced.
Gene Ontology function: GO:0080130 L-phenylalanine:2-oxoglutarate transaminase activity
Cross-references: KEGG R00694; EcoCyc RXN-10814; MetaCyc RXN-10814
Specific form of: an aromatic L-alpha-amino acid + 2-oxoglutarate = an aromatic oxo-acid + L-glutamate (RHEA:17533)

Enzymes curated in Swiss-Prot (2 proteins, 2 organisms):
- Atropa belladonna (Belladonna) (Deadly nightshade): ArAT4, Aromatic amino acid aminotransferase 4 (A0A0D3LQY6; physiological direction left-to-right; experimental; PMID:25228340)
- Mycobacterium tuberculosis (strain ATCC 25618 / H37Rv): pat, Aromatic amino acid aminotransferase (P9WML5; experimental; PMID:26738801)

Literature: PMID:21153519, PMID:8125113
